# NLRP7 (NLR family pyrin domain containing 7)

Organism: Homo sapiens
Source: PhosphoSitePlus regulatory sites

Modified sites with a known effect (1):
- K379 ubiquitylation: TLKLQMEkGEDPVPT | function: protein degradation; ubiquitination | PMID 33838681

Protein type: Apoptosis
UniProt: Q8WX94
